Caption: Dysregulation of the AA pathway in CF. Blue arrows indicate the enzyme/lipid mediator found downregulated in CF, while red arrows indicate the upregulation. See text for details. Created with BioRender.com
Paper: Dysregulation of the Arachidonic Acid Pathway in Cystic Fibrosis: Implications for Chronic Inflammation and Disease Progression. Simona D’Orazio, et al. Pharmaceuticals (Basel). 2024 Sep;17(9). PMC11434829, F2
Pathway figure: Dysregulation of the AA pathway in CF
